4-Hydroxyphenylacetate
KEGG compound C00642
Also called: 4-Hydroxyphenylacetic acid

Properties:
Formula: C8H8O3
Exact mass: 152.0473
Mol weight: 152.15

Reactions:
2 3-(4-Hydroxyphenyl)pyruvate + Oxygen <=> 2 4-Hydroxyphenylacetate + 2 CO2 (R00042, EC 1.2.3.13)
4-Hydroxyphenylacetate + Oxygen + NADH + H+ <=> Homogentisate + NAD+ + H2O (R02514, EC 1.14.13.18)
4-Hydroxyphenylacetate + Oxygen + NADPH + H+ <=> Homogentisate + NADP+ + H2O (R02516, EC 1.14.13.18)
4-Hydroxyphenylacetaldehyde + NAD+ + H2O <=> 4-Hydroxyphenylacetate + NADH + H+ (R02695, EC 1.2.1.29, 1.2.1.39)
4-Hydroxyphenylacetaldehyde + NADP+ + H2O <=> 4-Hydroxyphenylacetate + NADPH + H+ (R02697, EC 1.2.1.5)
4-Hydroxyphenylacetate + Oxygen + NADH + H+ <=> 3,4-Dihydroxyphenylacetate + NAD+ + H2O (R02698, EC 1.14.14.9)
ATP + 4-Hydroxyphenylacetate + CoA <=> AMP + Diphosphate + 4-Hydroxyphenylacetyl-CoA (R02699, EC 6.2.1.-)
Phenylacetic acid <=> 4-Hydroxyphenylacetate (R06790)
4-Hydroxyphenylacetate + H+ <=> 4-Cresol + CO2 (R07312, EC 4.1.1.83)
Maesopsin <=> 4-Hydroxyphenylacetate + Phloroglucinol (R13086)

Pathways:
Tyrosine metabolism (map00350)
Phenylalanine metabolism (map00360)
Degradation of flavonoids (map00946)
Metabolic pathways (map01100)
Microbial metabolism in diverse environments (map01120)
Degradation of aromatic compounds (map01220)

Classification:
Dietary phytochemicals [br08012.html] > Flavonoids

Cross-references:
CAS: 156-38-7
PubChem: 3915
PDB-CCD: 4HP[PDBj]
NIKKAJI: J5.873D
